Interaction of miRNAs as oncogenic and tumor suppressor
MicroRNAs and cancer: Key paradigms in molecular therapy. Weige Tan, et al. Oncol Lett. 2018 Mar;15(3):2735-2742. PMC5778870, Figure 1

Interaction of miRNAs as oncogenic and tumor suppressor. let-7 suppresses translation of the Ras GTPase genes. The downregulation of let-7 promotes the cell cycle through the Ras-MAPK pathway. miR-17-92 may prohibit oncogene-induced apoptosis. PTEN, phosphatase and tensin homolog; PI3K, phosphoinositide-3 kinase; PKB, protein kinase B; MAPK, mitogen-activated protein kinase; ARF, alternative reading frame protein of p16INK4a locus. miRNA/miR, microRNA; p53, tumor protein 53; E2F1, transcription factor E2F1; Akt, RAC-α serine/threonine-protein kinase.

Text mining of the figure suggests these Homo sapiens genes: HRAS, PTEN, E2F1
